Pathway: AMP biosynthesis via salvage pathway
Organism: Aquifex aeolicus (strain VF5)

Class: Purine metabolism

Sub-pathway: AMP from ADP
Step 1 of 1: Adenylate kinase, gene adk (aq_078), UniProt O66490, EC 2.7.4.3
  AMP + ATP = 2 ADP [RHEA:12973]
  Location: Cytoplasm
  Evidence for the pathway: by sequence model
